Compound: Vanillylamine
KEGG compound C16666

[Properties]
  Formula: C8H11NO2
  Exact mass: 153.0790
  Mol weight: 153.18

[Reactions]
  4-Hydroxy-3-methoxy-benzaldehyde + L-Alanine <=> Vanillylamine + Pyruvate (R12622, EC 2.6.1.119)
  (6E)-8-Methylnon-6-enoyl-CoA + Vanillylamine <=> Capsaicin + CoA (R12626, EC 2.3.2.35)

[Pathways]
  Biosynthesis of various alkaloids (map00996)
  Biosynthesis of alkaloids derived from shikimate pathway (map01063)
  Metabolic pathways (map01100)
  Biosynthesis of secondary metabolites (map01110)

[Cross-references]
  CAS: 1196-92-5
  PubChem: 51090990
  ChEBI: 46958
  J-GLOBAL: J60.119E
